Type: protein
Organism: Homo sapiens

Targets:
1. [this protein] is a component of INO80 complex (complex). PMID 25016522
2. [this protein] is a component of NuA4 complex (complex). PMID 14966270
3. [this protein] is a component of R2SP co-chaperone (complex). PMID 29844425
4. [this protein] is a component of R2TP core co-chaperone (complex). PMID 29662061

Regulator: RUVBL2
Identifier: Q9Y230
Protein name: RuvB-like 2